A KEGG ortholog group

Pathways:
Platinum drug resistance (map01524)
Fanconi anemia pathway (map03460)

Diseases:
Disorders of nucleotide excision repair (H00403)
Xeroderma pigmentosum (H01428)

Functional classification:
KEGG Orthology (KO) > Brite Hierarchies > Protein families: genetic information processing > DNA repair and recombination proteins
Enzymes > 2. Transferases > 2.7  Transferring phosphorus-containing groups > 2.7.7  Nucleotidyltransferases > 2.7.7.7  DNA-directed DNA polymerase
DNA repair and recombination proteins > Eukaryotic type > TLS (translesion DNA synthesis) factors > Y-family DNA polymerases
DNA polymerases [br01612.html] > DNA polymerases in prokaryotes, eukaryotes and viruses

The ortholog described above: DNA polymerase eta
KEGG ortholog K03509
Symbol: POLH
EC: 2.7.7.7

Genes in model organisms:
Homo sapiens (human): POLH
Mus musculus (house mouse): Polh
Drosophila melanogaster (fruit fly): PolH
Caenorhabditis elegans (nematode): polh-1
Saccharomyces cerevisiae (budding yeast): RAD30
Arabidopsis thaliana (thale cress): POLH
Rattus norvegicus (rat): Polh
Danio rerio (zebrafish): polh
Schizosaccharomyces pombe (fission yeast): eso1
Oryza sativa japonica (Japanese rice): 4325305

Cross-references:
COG: COG0389
GO: 0015999

References:
Washington MT et al. Fidelity and processivity of Saccharomyces cerevisiae DNA polymerase eta. J Biol Chem 274:36835-8 (1999) doi:10.1074/jbc.274.52.36835
Masutani C et al. The XPV (xeroderma pigmentosum variant) gene encodes human DNA polymerase eta. Nature 399:700-4 (1999) doi:10.1038/21447
